CTP biosynthesis via de novo pathway in Ruegeria sp. (strain TM1040) (Silicibacter sp.)

Class: Pyrimidine metabolism

Sub-pathway: UDP from UMP (UMPK route)
Step 1 of 1: Uridylate kinase, gene pyrH (TM1040_1414), UniProt Q1GGR9, EC 2.7.4.22
  UMP + ATP = UDP + ADP [RHEA:24400]
  Regulation: Allosterically activated by GTP. Inhibited by UTP.
  Location: Cytoplasm
  Function: Catalyzes the reversible phosphorylation of UMP to UDP.
  Evidence for the pathway: by sequence model

Sub-pathway: CTP from UDP
Step 2 of 2: CTP synthase, gene pyrG (TM1040_1973), UniProt Q1GF61, EC 6.3.4.2
  UTP + L-glutamine + ATP + H2O = CTP + L-glutamate + ADP + phosphate + 2 H(+) [RHEA:26426]
  L-glutamine + H2O = L-glutamate + NH4(+) [RHEA:15889]
  UTP + NH4(+) + ATP = CTP + ADP + phosphate + 2 H(+) [RHEA:16597]
  Regulation: Allosterically activated by GTP, when glutamine is the substrate; GTP has no effect on the reaction when ammonia is the substrate. The allosteric effector GTP functions by stabilizing the protein conformation that binds the tetrahedral intermediate(s) formed during glutamine hydrolysis. Inhibited by the product CTP, via allosteric rather than competitive inhibition.
  Function: Catalyzes the ATP-dependent amination of UTP to CTP with either L-glutamine or ammonia as the source of nitrogen. Regulates intracellular CTP levels through interactions with the four ribonucleotide triphosphates.
  Evidence for the pathway: by sequence model
